Oxymetazoline (INN)
KEGG drug D08322
Also called: Operil (TN)

Properties:
  Formula: C16H24N2O
  Exact mass: 260.1889
  Mol weight: 260.37

Efficacy:
  Vasoconstrictor, alpha1-Adrenergic receptor agonist

Targets:
  ADRA1A

Pathways of the targets:
  Neuroactive ligand-receptor interaction (hsa04080)
  Vascular smooth muscle contraction (hsa04270)

Class:
  Cardiovascular agent
  DG01456  Adrenergic receptor agonist
  DG01450  alpha-Adrenergic receptor agonist
  DG01448  alpha1-Adrenergic receptor agonist

Classification:
  Anatomical Therapeutic Chemical (ATC) classification > D DERMATOLOGICALS > D11 OTHER DERMATOLOGICAL PREPARATIONS > D11A OTHER DERMATOLOGICAL PREPARATIONS > D11AX Other dermatologicals > D11AX27 Oxymetazoline
  Anatomical Therapeutic Chemical (ATC) classification > R RESPIRATORY SYSTEM > R01 NASAL PREPARATIONS > R01A DECONGESTANTS AND OTHER NASAL PREPARATIONS FOR TOPICAL USE > R01AA Sympathomimetics, plain > R01AA05 Oxymetazoline
  Anatomical Therapeutic Chemical (ATC) classification > R RESPIRATORY SYSTEM > R01 NASAL PREPARATIONS > R01A DECONGESTANTS AND OTHER NASAL PREPARATIONS FOR TOPICAL USE > R01AB Sympathomimetics, combinations excl. corticosteroids > R01AB07 Oxymetazoline
  Anatomical Therapeutic Chemical (ATC) classification > S SENSORY ORGANS > S01 OPHTHALMOLOGICALS > S01G DECONGESTANTS AND ANTIALLERGICS > S01GA Sympathomimetics used as decongestants > S01GA04 Oxymetazoline
  Risk category of Japanese OTC drugs > Second-class OTC drugs > Inorganic and organic chemicals > Oxymetazoline
  Drug groups > Cardiovascular agent > DG01456  Adrenergic receptor agonist > DG01450  alpha-Adrenergic receptor agonist > DG01448  alpha1-Adrenergic receptor agonist > DG01029  Oxymetazoline
  Target-based classification of drugs > G Protein-coupled receptors > Rhodopsin family > Adrenaline > ADRA1A

Comment:
  Imidazoline derivative
  Same as: C07363
  ATC code: D11AX27 R01AA05 R01AB07 S01GA04
  Chemical structure group: DG01029
  Product (DG01029): D01022<JP/US>

Cross-references:
  CAS: 1491-59-4
  PubChem: 96025009
  ChEBI: 7862
  PDB-CCD: J5C[PDBj]
  LigandBox: D08322
  J-GLOBAL: J7.501I
